Type: protein
Organism: Homo sapiens

Curated causal relations that act on it:
- PKD1 (Polycystin-1) destabilizes [this protein] by binding.
  Evidence (PMID 23001567; Homo sapiens, HEK-293 cell): Full-length PC1 bound, stabilized and colocalized with Jade-1 and inhibited Jade-1 ubiquitination. Jade-1 ubiquitination was mediated by Siah-1, an E3 ligase that binds PC1.
- CSNK1A1 (Casein kinase I isoform alpha) down-regulates the activity of [this protein] by phosphorylation at Ser20 (SDDNGSLsTTWSQNS), Ser18 (EDSDDNGsLSTTWSQ).
  Evidence (PMID 25100726; Homo sapiens, HEK-293 cell; done): We demonstrate that the destruction complex component casein kinase 1α (CK1α) phosphorylates Jade-1 at a conserved SLS motif and reduces the ability of Jade-1 to inhibit β-catenin signaling.
- SIAH1 (E3 ubiquitin-protein ligase SIAH1) destabilizes [this protein] by polyubiquitination.
  Evidence (PMID 23001567; Homo sapiens, HEK-293 cell): Siah-1 decreases Jade-1 abundance and enhances Jade-1 ubiquitination

Regulated entity: JADE1
Identifier: Q6IE81
Protein name: Protein Jade-1